Pathway figure: Expression Profiling of Differentiating Emerin-Null Myogenic Progenitor Identifies Molecular Pathways Implicated in Their Impaired Differentiation
Paper: PMC5755497
Candidate Homo sapiens genes, from OCR of the figure and alias matching: MDM4, ATM, ATR, CHEK2, TRIP12, MDM2, CHEK1, PPM1D, AURKA, BORA, EP300, PLK1, RPRM, WEE1
